Text mining of the figure suggests these Homo sapiens genes: FOXO3, LINC00261, NOX4, SIRT1, FOXO1, CTNNB1, H19, ATG7, HOTAIR

Caption: The role of FOXO1 and FOXO3 in regulating Wnt/β-catenin signaling pathway and autophagy in pancreatic cancer. Sirt1-mediated deacetylation of FOXO1 and FOXO3 can activate themselves, leading to their nuclear translocation and promoting autophagy. SIRT1 deficiency can induce NF-κB signaling in pancreatic cancer-induced cachexia muscles, enhance Nox4 transcription, and induce FOXO expression. In the nucleus, FOXO1 and FOXO3 bind to β-catenin to inhibit its transcriptional activity. LINC01197, as a target gene of FOXO1, can also bind to β-catenin to inhibit Wnt / β-catenin signaling. In addition to transcription of autophagy-related proteins, acetylated FOXO1 can directly bind to ATG7 to induce autophagy
Paper: LncRNAs as nodes for the cross-talk between autophagy and Wnt signaling in pancreatic cancer drug resistance. Yuhan Huang, et al. Int J Biol Sci. 2024;20(7). PMC11077374, F4
Pathway figure: FOXO1 and FOXO3 in regulating Wnt/Beta-catenin signaling pathway and autophagy in pancreatic cancer
